A KEGG ortholog group

## Functional classification
  KEGG Orthology (KO) > Brite Hierarchies > Protein families: signaling and cellular processes > Transporters
  Transporters > Solute carrier family (SLC) > SLC5: Sodium glucose cotransporter

This ortholog is solute carrier family 5 (sodium/myo-inositol cotransporter), member 3.
KEGG ortholog K14383
Symbol: SLC5A3, SMIT

## Genes in model organisms
  Homo sapiens (human): SLC5A3
  Mus musculus (house mouse): Slc5a3
  Rattus norvegicus (rat): Slc5a3
  Danio rerio (zebrafish): slc5a3a, slc5a3b

## Cross-references
  GO: 0005367
  TC: 2.A.21.3.5

## References
  Wright EM. Glucose transport families SLC5 and SLC50. Mol Aspects Med 34:183-96 (2013) doi:10.1016/j.mam.2012.11.002
